MetaCyc pathway: syringetin biosynthesis

6 reactions in ModelSEED biochemistry, ordered through shared intermediates.

1. rxn02239 | flavonoid,NADPH:oxygen oxidoreductase (3'-hydroxylating) | NADPH + O2 + H+ + Aromadendrin => H2O + NADP + Taxifolin | EC 1.14.13.21, 1.14.13.88
2. rxn46350 | unnamed reaction | O2 + Taxifolin + Reduced flavin <=> H2O + H+ + Ampelopsin + Flavin
3. rxn04394 | dihydroflavonol,2-oxoglutarate:oxygen oxidoreductase | O2 + 2-Oxoglutarate + Ampelopsin => H2O + CO2 + Succinate + H+ + Myricetin | EC 1.14.11.23, 1.14.20.6
4. rxn04630 | S-adenosyl-L-methionine:myricetin O-methyltransferase | S-Adenosyl-L-methionine + Myricetin <=> S-Adenosyl-homocysteine + Laricitrin | EC 2.1.1.149, 2.1.1.267
5. rxn04631 | S-adenosyl-L-methionine:myricetin O-methyltransferase | S-Adenosyl-L-methionine + Laricitrin <=> S-Adenosyl-homocysteine + H+ + Syringetin | EC 2.1.1.149
6. rxn47424 | unnamed reaction | O2 + Aromadendrin + Reduced flavin <=> H2O + H+ + Taxifolin + Flavin

Classes: Flavonol Biosynthesis; Flavonoid Biosynthesis; Phenylpropanoid Derivative Biosynthesis; Secondary Metabolite Biosynthesis

Contained in: superpathway of flavones and derivatives biosynthesis